mesaconitine
Rattus norvegicus, Comparative Toxicogenomics Database, MeSH C019470

Mesaconitine results in increased expression of protein:
- Acaa1b, Aco1, Acox1, Actn1, Actn4, Acyp2, Adhfe1, Akr1b7, Aldh1b1, Apob, Arcn1, Arl8b, Arnt2, Atp1a3, Atp1b3, Atp5mg, Atp5pb, Atp6v1e1, Basp1, Bdh1, Bgn, Camk2d, Capn1, Casq2, Cd9, Cdc42, Cfl1, Chd5, Chi3l1, Clic6, Cmbl, Copb1, Cops2, Coq6, Coq7, mt-Co1, Cox6a1, Cox6a2, Cox7b, Cpox, Cpt1a, Cpt2, Crp, Crym, Csde1, Cstb, mt-Cytb, Dad1, Dbnl, Dek, Dnaja2, Dnm1l, Dynll1, Ehd1, Ehd2, Eif2ak2, Eif3h, Eif3i, Eif4a3, Erp29, Fam162a, Fau, Fmc1, Foxa2, Glo1, Gmpr, Gnb5, Gpd1, Gpm6a, Gpx3, Gsta6, H3f3b, Hbb-b1, Hdlbp, Hmgb1, Hmgcl, Hnrnpdl, Hnrnpf, Hr, Hrg, Hsd17b4, Hyou1, Ift81, Isca1, L1cam, Lman1, Lmod2, Lyrm7, Lzts1, Mapk1, Mapre2, Mbnl2, Me1, Mecp2, Metap2, Mif, Mob1a, Mog, Mospd1, Mpc1, Mpc2, Naa11, Nckap1, mt-Nd5, Ndufa5, Ndufs2, Nherf2, Nid2, Nme2, Nppa, Nudc, Ociad1, Pacsin2, Pde1c, Pdp1, Pfn2, Pgrmc2, Pitpna, Polb, Por, Ppid, Ppp2ca, Prdx4, Prkaa2, Psmc4, Psmd1, Psmd11, Psmd9, Psme1, Ptbp1, Rab2a, Rab5a, Rab7a, Rab8b, Rabep2, Rad23b, Rasgrp1, Rnpep, Rpl15, Rpl19, Rpl27a, Rpl28, Rpl35, Rpl37a-ps1, Rpl4, Rps13, Rps19, Rps2, Rps24, Rps29 (PMID 37182599)
- Rps7, Rrad, Rt1-ec2, S100a10, S100a9, Scpep1, Sdhb, Sdhd, Sec31a, Septin11, Septin7, Slc25a11, Slc25a4, Slc27a1, Slc4a1, Sptbn2, Ssr3, Sumo3, Tagln, Tarbp2, Tecr, Tfam, Thrap3, Thy1, Timm10, Tm9sf2, Tnnt2, Trap1, Twf1, Ubr4, Ubxn1, Uqcrq, Utrn, Vps25, Vps29, Xdh (PMID 37182599)

Mesaconitine results in decreased expression of protein:
- Acss3, Add3, Agfg1, Arl6ip5, Atl3, Babam1, Capza1, Cast, Cd36, Cd81, Cdc37, Ces1e, Clpb, Cltb, Cma1, Dynll2, Eif2b4, Eml1, Fabp4, Fxyd1, Glrx2, Gnas, Gsto1, Gyg1, H2ac1, Hmgcs2, Hmmr, Ighg1, Impa2, Lpcat3, Mbp, Micos10, Mthfd1, Nefm, Nol3, Npm1, Nptn, Oplah, Palm, Pdlim3, Pfkp, Plin5, Ppara, Psma1, Psmc2, Rpl32, Rps15, Sarnp, Sh3glb1, Spata6, Stxbp1, Syn1, Trim55, Ttr, Uchl3, Uso1, Wasl, Ybx1 (PMID 37182599)

Effects on cell and tissue processes:
- mesaconitine results in increased collagen fibril organization, in Myocardium (PMID 37182599)
- mesaconitine results in increased necrotic cell death, in Myocardium (PMID 37182599)
